OptFlux repository model iMH805_775: Arabinose Metabolism
Organism: Saccharomyces cerevisiae
3 reactions.

1. D-arabinose 1-dehydrogenase (NADP) (217), EC 1.1.1.117
   D-Arabinose + NADP+ <=> D-Arabinono-1,4-lactone + H+ + NADPH  (cytoplasm)

2. D-arabinono-1,4-lactone oxidase (215), EC 1.1.3.37
   D-Arabinono-1,4-lactone + O2 <=> D-erythro-Ascorbate + Hydrogen peroxide  (cytoplasm)
   Evidence: PMID 10508108

3. arabinose reductase (218), EC 1.1.1.21
   L-Arabinose + H+ + NADPH <=> L-Arabinitol + NADP+  (cytoplasm)